A KEGG ortholog group

Functional classification
  KEGG Orthology (KO) > Brite Hierarchies > Protein families: genetic information processing > Ubiquitin system
  Enzymes > 2. Transferases > 2.3  Acyltransferases > 2.3.2  Aminoacyltransferases > 2.3.2.27  RING-type E3 ubiquitin transferase
  Ubiquitin system > Ubiquitin ligases (E3) > Single Ring-finger type E3 > TRIM/RBCC proteins

This ortholog is tripartite motif-containing protein 62.
KEGG ortholog K12030
Symbol: TRIM62
EC: 2.3.2.27

Genes in model organisms
  Homo sapiens (human): TRIM62
  Mus musculus (house mouse): Trim62
  Rattus norvegicus (rat): Trim62
  Danio rerio (zebrafish): trim62.2, trim62.1

References
  Huang F et al. Characterization of TRIM62 as a RING finger E3 ubiquitin ligase and its subcellular localization. Biochem Biophys Res Commun 432:208-13 (2013) PMID:23402750
